A biochemical reaction

Equation:
5-Amino-6-(1-D-ribitylamino)uracil + L-3,4-Dihydroxybutan-2-one 4-phosphate <=> 6,7-Dimethyl-8-(D-ribityl)lumazine + 2 H2O + Orthophosphate

Compounds:
  H2O (C00001, H2O)
  Orthophosphate (C00009, H3PO4)
  6,7-Dimethyl-8-(D-ribityl)lumazine (C04332, C13H18N4O6)
  5-Amino-6-(1-D-ribitylamino)uracil (C04732, C9H16N4O6)
  L-3,4-Dihydroxybutan-2-one 4-phosphate (C15556, C4H9O6P)

Substrate-product pairs:
  6,7-Dimethyl-8-(D-ribityl)lumazine / 5-Amino-6-(1-D-ribitylamino)uracil (RC00960)

Pathways:
  Riboflavin metabolism (map00740)
  Metabolic pathways (map01100)
  Biosynthesis of secondary metabolites (map01110)
  Biosynthesis of cofactors (map01240)

Modules:
  Riboflavin biosynthesis, plants and bacteria, GTP => riboflavin/FMN/FAD (M00125)
  Riboflavin biosynthesis, fungi, GTP => riboflavin/FMN/FAD (M00911)

The reaction described above: 5-amino-6-(D-ribitylamino)uracil butanedionetransferase
KEGG reaction R04457

Enzymes:
  6,7-dimethyl-8-ribityllumazine synthase (EC 2.5.1.78)

Orthologs:
  6,7-dimethyl-8-ribityllumazine synthase (ribH, RIB4, K00794): budding yeast RIB4; Arabidopsis COS1; E. coli ribE

Cross-references:
  RHEA: 26155
